# Transketolase-2 (Transketolase-2, chloroplastic, TKL-2, UniProt F4IW47)

Organism: Arabidopsis thaliana
Cofactors: Thiamine pyrophosphate, Mg2+
EC: 2.2.1.1

## Function
Catalyzes the reversible transfer of a two-carbon ketol group from fructose-6-phosphate or sedoheptulose-7-phosphate to glyceraldehyde-3-phosphate to yield xylulose-5-phosphate and erythrose-4-phosphate or ribose-5-phosphate, respectively (By similarity). Could act as a stress sensor involved in adaptation process.

## Reactions catalysed
Fructose 1,6-bisphosphate + Water => Fructose 6-phosphate + Phosphate